Type: synthetic organic

Targets:
δ receptor [OPRD1] (agonist, full agonist; pKi 9.3; human; PMID 9686407)
κ receptor [OPRK1] (antagonist; pKi 9.6-9.7; human; PMID 9686407, 7869844, 9262330)
μ receptor [OPRM1] (antagonist; pKi 9.1; human; PMID 9686407)
μ receptor [Oprm1] (antagonist; pKi 10.1; mouse; PMID 8114680)

Ligand: diprenorphine